EC 2.3.1.37: 5-aminolevulinate synthase (BRENDA) (part 3 of 6)
Reaction: succinyl-CoA + glycine = 5-aminolevulinate + CoA + CO2
KM in Cereibacter sphaeroides: overview [Jordan 1972]; 0.015 mM for pyridoxal 5'-phosphate [Sato 1985a]; 8.33 mM for glycine [Sato 1985a]; 0.0146 mM for succinyl-CoA (isoform HemA, pH and temperature not specified in the publication) [Stoian 2018]; 0.015 mM for succinyl-CoA (isoform HemT, pH and temperature not specified in the publication) [Stoian 2018]; 0.0176 mM for succinyl-CoA (isoform HemA, pH and temperature not specified in the publication) [Stoian 2018]; 0.0184 mM for succinyl-CoA (isoform HemA, pH and temperature not specified in the publication) [Stoian 2018]; 0.0261 mM for succinyl-CoA (mutant C281P of isoform HemT, pH and temperature not specified in the publication) [Stoian 2018]; 26.4 mM for glycine (isoform HemA, pH and temperature not specified in the publication) [Stoian 2018]; 31.7 mM for glycine (isoform HemA, pH and temperature not specified in the publication) [Stoian 2018]; 43.4 mM for glycine (isoform HemA, pH and temperature not specified in the publication) [Stoian 2018]; 46.8 mM for glycine (mutant C281P of isoform HemT, pH and temperature not specified in the publication) [Stoian 2018]; 52.5 mM for glycine (isoform HemT, pH and temperature not specified in the publication) [Stoian 2018]; 0.0146 mM for succinyl-CoA (wild type enzyme, at pH 7.2 and 37°C) [Liu 2018]; 0.0774 mM for succinyl-CoA (mutant enzyme T83S, at pH 7.2 and 37°C) [Liu 2018]; 0.1302 mM for succinyl-CoA (mutant enzyme T83S/T363S, at pH 7.2 and 37°C) [Liu 2018]; 0.1645 mM for succinyl-CoA (mutant enzyme T363S, at pH 7.2 and 37°C) [Liu 2018]; 11.3 mM for glycine (mutant enzyme T363S, at pH 7.2 and 37°C) [Liu 2018]; 14 mM for glycine (mutant enzyme T83S, at pH 7.2 and 37°C) [Liu 2018]; 16.7 mM for glycine (mutant enzyme T83S/T363S, at pH 7.2 and 37°C) [Liu 2018]; 31.7 mM for glycine (wild type enzyme, at pH 7.2 and 37°C) [Liu 2018]
kcat in Cereibacter sphaeroides: 1.01 s-1 for glycine (isoform HemT, pH and temperature not specified in the publication) [Stoian 2018]; 1.01 s-1 for succinyl-CoA (isoform HemT, pH and temperature not specified in the publication) [Stoian 2018]; 1.06 s-1 for glycine (isoform HemA, pH and temperature not specified in the publication) [Stoian 2018]; 1.06 s-1 for succinyl-CoA (isoform HemA, pH and temperature not specified in the publication) [Stoian 2018]; 1.1 s-1 for glycine (isoform HemA, pH and temperature not specified in the publication) [Stoian 2018]; 1.1 s-1 for succinyl-CoA (isoform HemA, pH and temperature not specified in the publication) [Stoian 2018]; 1.3 s-1 for glycine (isoform HemA, pH and temperature not specified in the publication) [Stoian 2018]; 1.3 s-1 for succinyl-CoA (isoform HemA, pH and temperature not specified in the publication) [Stoian 2018]; 55.48 s-1 for glycine (mutant C281P of isoform HemT, pH and temperature not specified in the publication) [Stoian 2018]; 55.48 s-1 for succinyl-CoA (mutant C281P of isoform HemT, pH and temperature not specified in the publication) [Stoian 2018]; 12 s-1 for glycine (mutant enzyme T363S, at pH 7.2 and 37°C) [Liu 2018]; 12.1 s-1 for glycine (mutant enzyme T83S, at pH 7.2 and 37°C) [Liu 2018]; 13.1 s-1 for glycine (mutant enzyme T83S/T363S, at pH 7.2 and 37°C) [Liu 2018]; 63.4 s-1 for glycine (wild type enzyme, at pH 7.2 and 37°C) [Liu 2018]
kcat/KM in Cereibacter sphaeroides: 0.019 mM-1 s-1 for glycine (isoform HemT, pH and temperature not specified in the publication) [Stoian 2018]; 0.02 mM-1 s-1 for glycine (mutant C281P of isoform HemT, pH and temperature not specified in the publication) [Stoian 2018]; 0.026 mM-1 s-1 for glycine (isoform HemA, pH and temperature not specified in the publication) [Stoian 2018]; 0.033 mM-1 s-1 for glycine (isoform HemA, pH and temperature not specified in the publication) [Stoian 2018]; 0.049 mM-1 s-1 for glycine (isoform HemA, pH and temperature not specified in the publication) [Stoian 2018]; 35.4 mM-1 s-1 for succinyl-CoA (mutant C281P of isoform HemT, pH and temperature not specified in the publication) [Stoian 2018]; 62.5 mM-1 s-1 for succinyl-CoA (isoform HemA, pH and temperature not specified in the publication) [Stoian 2018]; 67.2 mM-1 s-1 for succinyl-CoA (isoform HemT, pH and temperature not specified in the publication) [Stoian 2018]; 70.3 mM-1 s-1 for succinyl-CoA (isoform HemA, pH and temperature not specified in the publication) [Stoian 2018]; 72.4 mM-1 s-1 for succinyl-CoA (isoform HemA, pH and temperature not specified in the publication) [Stoian 2018]; 0.073 mM-1 s-1 for succinyl-CoA (mutant enzyme T363S, at pH 7.2 and 37°C) [Liu 2018]; 0.102 mM-1 s-1 for succinyl-CoA (mutant enzyme T83S/T363S, at pH 7.2 and 37°C) [Liu 2018]; 0.16 mM-1 s-1 for succinyl-CoA (mutant enzyme T83S, at pH 7.2 and 37°C) [Liu 2018]; 0.79 mM-1 s-1 for glycine (mutant enzyme T83S/T363S, at pH 7.2 and 37°C) [Liu 2018]; 0.87 mM-1 s-1 for glycine (mutant enzyme T83S, at pH 7.2 and 37°C) [Liu 2018]; 1.07 mM-1 s-1 for glycine (mutant enzyme T363S, at pH 7.2 and 37°C) [Liu 2018]; 2 mM-1 s-1 for glycine (wild type enzyme, at pH 7.2 and 37°C) [Liu 2018]; 4.34 mM-1 s-1 for succinyl-CoA (wild type enzyme, at pH 7.2 and 37°C) [Liu 2018]
Specific activity in Cereibacter sphaeroides: 2.17 µmol/min/mg (purified enzyme) [Warnick 1971]; 2.22 µmol/min/mg (purified enzyme) [Jordan 1986]; various tissues, overview [Jordan 1972]; 2.17-2.83 µmol/min/mg (purified enzyme) [Davies 1979a]; active and inactive forms, inactive form can be activated by addition of rat mitochondrial protein extract [Tuboi 1971]; activation of inactive enzyme form required activator protein and L-cystine [Hayasaka 1974]; 1.34 µmol/min/mg (purified enzyme) [Sato 1985a]; 0.558 µmol/min/mg (purified enzyme) [Yubisui 1972]; 0.167 µmol/min/mg (isozyme II) [Fanica-Gaignier 1973a]; 0.375 µmol/min/mg (purified isozyme I) [Fanica-Gaignier 1973a]; 1.05 µmol/min/mg (isoform HemA, pH and temperature not specified in the publication) [Stoian 2018]; 1.05 µmol/min/mg (isoform HemT, pH and temperature not specified in the publication) [Stoian 2018]; 1.07 µmol/min/mg (mutant C281P of isoform HemT, pH and temperature not specified in the publication) [Stoian 2018]; 1.13 µmol/min/mg (isoform HemA, pH and temperature not specified in the publication) [Stoian 2018]; 1.89 µmol/min/mg (isoform HemA, pH and temperature not specified in the publication) [Stoian 2018]
Expression in Cereibacter sphaeroides: up-regulated (hemT expression is strongly upregulated under anaerobic-dark growth conditions when cells are respiring dimethyl sulfoxide, versus aerobic-dark or phototrophic (anaerobic-light) conditions) [Stoian 2018]
Variants in Cereibacter sphaeroides: C281P (the mutant shows about wild type activity. In the presence of 0.001 mM hemin, mutant C281P of isoform HemT retains 100% of its activity) [Stoian 2018]; T363S (the mutant shows strongly reduced 5-aminolevulinate synthase activity relative to the wild type enzyme) [Liu 2018]; T83S (the mutant shows strongly reduced 5-aminolevulinate synthase activity relative to the wild type enzyme) [Liu 2018]; T83S/T363S (the mutant shows strongly reduced 5-aminolevulinate synthase activity relative to the wild type enzyme) [Liu 2018]
Subunits in Cereibacter sphaeroides: x * 57000, SDS-PAGE [Warnick 1971]; monomer (1 * 57000, SDS-PAGE) [Warnick 1971]; dimer (2 * 49000, SDS-PAGE) [Jordan 1986]; x * 49000, SDS-PAGE [Davies 1979a]; three-dimensional structural model of enzyme, comparison with human enzyme [Shoolingin-Jordan 2003]; x * around 50000, SDS-PAGE [Liu 2018]
Molecular weight in Cereibacter sphaeroides: 57000 Da (gel filtration) [Warnick 1971]; 49000 Da (2 * 49000, SDS-PAGE) [Jordan 1986]; 81000 Da (gel filtration) [Jordan 1986]; amino acid composition [Davies 1979a]; 49000 Da (x * 49000, SDS-PAGE) [Davies 1979a]; 62000-68000 Da (gel filtration) [Davies 1979a]; 80000 Da (active form, gel filtration) [Tuboi 1971]; 100000 Da (inactive form, gel filtration) [Tuboi 1971]; 100000 Da (enzyme I and II, gel filtration) [Clement-Metral 1975]; 87000 Da (gel filtration) [Sato 1985a]; 61000 Da (gel filtration) [Yubisui 1972]; 105000 Da (enzyme I, gel filtration) [Fanica-Gaignier 1973a]; 110000 Da (enzyme II, gel filtration) [Fanica-Gaignier 1973a]; amino acid sequence alignment [Ferreira 1995b]
pH optimum in Cereibacter sphaeroides: 7.4-7.6 [Warnick 1971]; pI: 5.5 [Davies 1979a]; 8 [Sato 1985a]; 7.2 [Yubisui 1972]; pI [Fanica-Gaignier 1973a]
Temperature optimum in Cereibacter sphaeroides: 37 °C (assay at) [Jordan 1986, Davies 1979a, Sato 1985a]
Thermal stability in Cereibacter sphaeroides: 37 °C (60 min, 20% loss of activity with addition of 2-mercaptoethanol and glycerol, 60% loss of activity without addition of 2-mercaptoethanol and glycerol) [Warnick 1971]; temperature insensitive [Jordan 1972]
Stability in Cereibacter sphaeroides: stable to freezing and thawing [Warnick 1971]; holoenzyme is more stable than apoenzyme [Sato 1985a]; pyridoxal 5'-phosphate stabilizes [Sato 1985a]; freezing and thawing: precipitation and loss of activity [Yubisui 1972]
Storage in Cereibacter sphaeroides: -15°C, 50 mM phosphate buffer, pH 6.8, 10% glycerol, 1 mM 2-mercaptoethanol, stable for several months [Warnick 1971]; 4°C, 50 mM phosphate buffer, pH 6.8, 10% glycerol, 1 mM 2-mercaptoethanol, 10% loss of activity after 2 weeks [Warnick 1971]; 5°C, 50 mM phosphate buffer, pH 7.2, 10 mM 2-mercaptoethanol, 20% loss of activity after 1 week [Yubisui 1972]; -15°C, 0.1 mM pyridoxal 5'-phosphate, 10% glycerol, 20% loss of activity after 6 weeks [Fanica-Gaignier 1973a]
Cloning in Cereibacter sphaeroides: expressed in Escherichia coli BW25113 cells [Stoian 2018]; expressed in Escherichia coli BL21 Gold (DE3) cells [Liu 2018]
Purification in Cereibacter sphaeroides: inactive form [Tuboi 1971]; activator protein [Hayasaka 1974]; 2 forms from low-iron medium [Clement-Metral 1975]; isoforms I and II [Fanica-Gaignier 1973a]; Ni superflow resin column chromatography [Liu 2018]
Application in Cereibacter sphaeroides: synthesis (optimization of recombinant aminolevulinate synthase production using factorial design. Initial succinate, glucose, and IPTG concentration are key factors affecting enzyme activity. Fermentation yields up to 5.2 g/l 5-aminolevulinate) [Xie 2003]
Names used in Cereibacter sphaeroides: 5-aminolevulinic acid synthase [Stoian 2018]; ALA synthase [Stoian 2018, Liu 2018]; hemA (isoform) [Stoian 2018]; HemT (isoform) [Stoian 2018]; hemA [Liu 2018]

Protein in Rattus norvegicus: studied in [Scholnick 1972a, Scholnick 1972b, Borthwick 1986, Jordan 1972, Simpson 1980, Scotto 1983, Paterniti 1979, Nakakuki 1980, Ohashi 1979, Murthy 1974, Ferreira 1995b, Gong 1996, Kaliman 1999, Martini 2007, Badawy 2019]; drug-induced [Srivastava 1982]; 2 isoforms in cytosol and mitochondria [Whiting 1972]; non-specific, housekeeping isoform ALAS-N and erythroid-specific isoform ALAS-E [Munakata 1993, Dailey 1997]; Sprague-Dawley [Tahara 2007]
Reaction and mechanism in Rattus norvegicus: succinyl-CoA + glycine = 5-aminolevulinate + CoA + CO2 (mechanism) [Scholnick 1972b, Jordan 1972, Ferreira 1995b]
Natural substrates and products in Rattus norvegicus: succinyl-CoA + glycine -> 5-aminolevulinate + CoA + CO2 (rate-limiting enzyme of heme biosynthesis) [Scholnick 1972a, Borthwick 1986, Jordan 1972]; succinyl-CoA + glycine -> 5-aminolevulinate + CoA + CO2 (key enzyme in tetrapyrrole biosynthesis) [Jordan 1972, Dailey 1997]; succinyl-CoA + glycine -> 5-aminolevulinate + CoA + CO2 (regulatory mechanisms in hepatic and erythroid cells) [Ferreira 1995b]; succinyl-CoA + glycine -> 5-aminolevulinate + CoA + CO2 [Kaliman 1999, Badawy 2019]
Substrates and products in Rattus norvegicus: succinyl-CoA + glycine -> 5-aminolevulinate + CoA + CO2 (absolute requirement for glycine) [Scholnick 1972a]; succinyl-CoA + glycine -> 5-aminolevulinate + CoA + CO2 (absolute requirement for succinyl-CoA) [Scholnick 1972a]; succinyl-CoA + glycine -> 5-aminolevulinate + CoA + CO2 [Scholnick 1972b, Borthwick 1986, Simpson 1980, Scotto 1983, Paterniti 1979, Nakakuki 1980, Ohashi 1979, Srivastava 1982, Murthy 1974, Whiting 1972, Munakata 1993, Gong 1996, Dailey 1997]; acetyl-CoA + glycine -> ? (at 2% the rate of the reaction with succinyl-CoA) [Jordan 1972]; alpha-glutamyl-CoA + glycine -> 6-amino-5-oxohexanoate + CoA + CO2 (at 9% the rate of the reaction with succinyl-CoA) [Jordan 1972]; succinyl-CoA + glycine => 5-aminolevulinate + CoA + CO2 (absolute requirement for glycine) [Jordan 1972]; succinyl-CoA-monomethyl ester + glycine -> 5-aminolevulinic acid methyl ester + CoA + CO2 (at 80% the rate of the reaction with succinyl-CoA) [Jordan 1972]; succinyl-CoA + glycine -> 5-aminolevulinate + CoA + CO2 (absolutely specific for glycine) [Ferreira 1995b]
Cofactors in Rattus norvegicus: pyridoxal 5'-phosphate [Scholnick 1972a, Scholnick 1972b, Borthwick 1986, Jordan 1972, Simpson 1980, Scotto 1983, Paterniti 1979, Nakakuki 1980, Ohashi 1979, Srivastava 1982, Murthy 1974, Whiting 1972, Munakata 1993, Gong 1996, Badawy 2019]; pyridoxal 5'-phosphate (required) [Ferreira 1995b, Dailey 1997]
Metals and ions in Rattus norvegicus: partially purified enzyme requires high cation concentrations, equivalent to 0.3 M NaCl, for maximum activation, monovalent cations, i.e. Na+, K+, Li+, Rb+ or NH4+, in concentrations from 0.15 M to 0.30 M or divalent cations, i.e. Mg2+, Ca2+ or Mn2+, at lower concentrations of 0.03 M to 0.10 M are effective [Scholnick 1972a]; Li+ (in Mg2+-containing medium: at 100 mM no effect on activity, higher concentrations are totally inhibitory) [Paterniti 1979]; Na+ (in Mg2+-containing medium: at 100 mM no effect on activity, higher concentrations are totally inhibitory) [Paterniti 1979]; Mg2+ (inhibition of complex form, stimulation of stripped form) [Ohashi 1979]; Na+ (inhibition of complex form, stimulation of stripped form) [Ohashi 1979]; Iron (regulation of erythroid-specific isoform ALAS-2 via 5'-iron responsive element, i.e. IRE) [Dailey 1997]
Activators (+) in Rattus norvegicus: NaCl (required for maximal activity) [Scholnick 1972a]; 2-allyl-2-isopropylacetamide (strong induction of enzyme in liver) [Jordan 1972, Ferreira 1995b]; Activator protein (from rat liver mitochondria possibly activates by formation of high molecular weight aggregates of delta-aminolevulinic acid synthetase) [Simpson 1980]; native activator protein (purified from hepatic extract) [Simpson 1980]; Lubrol (activates, fetal enzyme) [Murthy 1974]; ATP (slight activation, erythroid-specific isoform) [Munakata 1993]; carbamazepine [Badawy 2019]; estrogen [Badawy 2019]; ethanol [Badawy 2019]; ethinylestradiol [Badawy 2019]; norethandrolone [Badawy 2019]; Norethindrone [Badawy 2019]; Phenobarbitone [Badawy 2019]; Phenylbutazone [Badawy 2019]
Inhibitors (-) in Rattus norvegicus: bilirubin [Scholnick 1972b]; Co2+ [Scholnick 1972b]; deuteroporphyrin [Scholnick 1972b]; divalent cations (at high concentration, relative order of inhibition: Co2+, Mn2+, Mg2+, Ca2+) [Scholnick 1972b]; hemin [Scholnick 1972b, Jordan 1972]; Iron-deuteroporphyrin [Scholnick 1972b]; Iron-mesoporphyrin [Scholnick 1972b]; Iron-protoporphyrin [Scholnick 1972b]; mesoporphyrin [Scholnick 1972b]; metalloporphyrins [Scholnick 1972b]; Mn2+ [Scholnick 1972b]; N-ethylmaleimide (glycine and pyridoxal 5'-phosphate protect) [Scholnick 1972b]; p-chloromercuribenzoate (pyridoxal 5'-phosphate protects) [Scholnick 1972b]; protoporphyrin [Scholnick 1972b]; 2-oxoglutarate [Jordan 1972]; Aminomethylphosphonate [Jordan 1972]; ferroheme [Jordan 1972]; hemoglobin [Jordan 1972]; metalloporphyrins (containing Co2+, Zn2+ or Mg2+) [Jordan 1972]; myoglobin [Jordan 1972]; pyruvate [Jordan 1972]; hemin (feed-back inhibition) [Paterniti 1979, Whiting 1972]; monovalent cations (in Mg2+-containing medium: Na+ or Li+ at 100 mM have no effect on activity, higher concentrations are totally inhibitory) [Paterniti 1979]; presence of high salt concentration in the sample buffer and running buffer of aggregated enzyme preparation results in inactivation [Paterniti 1979]; Mg2+ (inhibition of complex form, stimulation of stripped form) [Ohashi 1979]; Na+ (inhibition of complex form, stimulation of stripped form) [Ohashi 1979]; hemin (no inhibition of rat fetal liver enzyme) [Murthy 1974]; NaCl (fetal rat liver enzyme) [Murthy 1974]; tergitol (fetal enzyme) [Murthy 1974]; succinyl-CoA (non-specific isoform ALAS-N in absence of ATP) [Munakata 1993]; hemin (inhibition of the import of the enzyme into the mitochondrial matrix) [Ferreira 1995b]; protoheme (feed-back inhibition, non-specific isoform ALAS-1) [Dailey 1997]; Co2+ (accumulation of Co2+-protoporphyrin containing products of hemolysis) [Kaliman 1999]; propanolol [Kaliman 1999]; acetate [Badawy 2019]; adrenaline [Badawy 2019]; allopurinol [Badawy 2019]; aspirin [Badawy 2019]; Benserazide [Badawy 2019]; chlorpromazine [Badawy 2019]; estradiol [Badawy 2019]; estrogen [Badawy 2019]; fluoxetine [Badawy 2019]; heme [Badawy 2019]; lithium [Badawy 2019]; morphine [Badawy 2019]; naloxone [Badawy 2019]; noradrenaline [Badawy 2019]; paroxetine [Badawy 2019]; progesterone [Badawy 2019]; progestogen [Badawy 2019]; propranolol [Badawy 2019]; tryptophan [Badawy 2019]
Ki in Rattus norvegicus: 0.2 mM for metalloporphyrin [Scholnick 1972b]
KM in Rattus norvegicus: 0.003 mM for pyridoxal 5'-phosphate [Scholnick 1972a]; 0.025 mM for succinyl-CoA [Scholnick 1972a]; 0.07 mM for succinyl-CoA [Scholnick 1972a]; 10 mM for succinyl-CoA [Scholnick 1972a]; overview [Jordan 1972]; 5 mM for succinyl-CoA [Paterniti 1979]; 0.011 mM for succinyl-CoA [Nakakuki 1980]; 2.5 mM for glycine (papain untreated enzyme) [Nakakuki 1980]; 7.5 mM for glycine (papain treated enzyme) [Nakakuki 1980]; 0.02 mM for succinyl-CoA [Ohashi 1979]; 12 mM for glycine [Ohashi 1979]; 0.001-0.01 mM for pyridoxal 5'-phosphate [Whiting 1972]; 0.2 mM for succinyl-CoA [Whiting 1972]; 19 mM for glycine [Whiting 1972]; 0.002 mM for succinyl-CoA (erythroid-specific isoform) [Munakata 1993]; 6.5 mM for glycine (erythroid-specific isoform) [Munakata 1993]; 0.002 mM for succinyl-CoA (recombinant mutant G142C) [Gong 1996]
Specific activity in Rattus norvegicus: 0.018 µmol/min/mg (purified enzyme) [Scholnick 1972a]; 0.16 µmol/min/mg (purified enzyme) [Borthwick 1986, Srivastava 1982]; various tissues, overview [Jordan 1972]; 0.035 µmol/min/mg (purified enzyme) [Paterniti 1979]; 1.22 µmol/min/mg (purified enzyme) [Nakakuki 1980]; 0.091 µmol/min/mg (purified enzyme) [Ohashi 1979]; 1.87 µmol/min/mg (purified erythroid-specific isoform) [Munakata 1993]
Function in Rattus norvegicus: metabolism (rate-limiting enzyme of heme biosynthesis) [Badawy 2019]
Expression in Rattus norvegicus: up-regulated (fasting (starvation) induces enzyme activity. Griseofulvin induces enzyme mRNA expression after 2 days of treatment) [Badawy 2019]
Localisation in Rattus norvegicus: cytosol [Scholnick 1972a, Scholnick 1972b, Nakakuki 1980, Ohashi 1979, Whiting 1972]; mitochondrial inner membrane (loosely bound) [Borthwick 1986]; mitochondrial matrix [Borthwick 1986, Scotto 1983]; mitochondrion [Borthwick 1986, Jordan 1972, Simpson 1980, Scotto 1983, Paterniti 1979, Srivastava 1982, Murthy 1974, Whiting 1972, Ferreira 1995b, Badawy 2019]; microsome [Jordan 1972]; synthesized in microsomes and then migrates to the mitochondria [Jordan 1972]; processing of enzyme during to targeting to subcellular compartments [Whiting 1972]
Source tissue in Rattus norvegicus: liver [Scholnick 1972a, Scholnick 1972b, Jordan 1972, Simpson 1980, Scotto 1983, Paterniti 1979, Nakakuki 1980, Ohashi 1979, Srivastava 1982, Ferreira 1995b, Badawy 2019]; embryo [Borthwick 1986, Murthy 1974]; liver (fetal) [Borthwick 1986, Murthy 1974]; harderian gland [Jordan 1972]; reticulocyte [Jordan 1972, Munakata 1993]; liver (porphyric) [Whiting 1972]; enzyme is synthezised in the cytosol as the precursor protein and then imported into the mitochondria matrix and cleaved to the mature enzyme, the targeting information is encoded in nonoverlapping regions of the presequence [Ferreira 1995b, Dailey 1997]; liver (increased activity of ALA synthase which is the rate-limiting enzyme of heme biosynthesis, in the liver of the fatigued animals) [Tahara 2007]; infusion of rats with ACTH for 1 h caused an increase of adrenal ALA-s mRNA and activity [Martini 2007]
Subunits in Rattus norvegicus: dimer (2 * 54000, SDS-PAGE) [Simpson 1980]; dimer (2 * 58000, mitochondria, SDS-PAGE) [Paterniti 1979]; dimer (2 * 51000, cytosol, SDS-PAGE) [Nakakuki 1980, Ohashi 1979]; x * 49000, erythroid-specific isoform, SDS-PAGE [Munakata 1993]; dimer [Dailey 1997]
Molecular weight in Rattus norvegicus: 295000 Da (gel filtration, presence of NaCl) [Scholnick 1972a]; 500000 Da (gel filtration, absence of NaCl) [Scholnick 1972a]; 54000 Da (2 * 54000, SDS-PAGE) [Simpson 1980]; 58000 Da (monomer, gel filtration) [Simpson 1980]; 118000 Da (dimer, gel filtration) [Simpson 1980]; 218000 Da (tetramer of enzyme and native activator protein, gel filtration) [Simpson 1980]; 58000 Da (2 * 58000, mitochondria, SDS-PAGE) [Paterniti 1979]; 120000 Da (gel filtration) [Paterniti 1979]; 51000 Da (2 * 51000, cytosol, SDS-PAGE) [Nakakuki 1980, Ohashi 1979]; 110000 Da (sucrose density gradient centrifugation, gel filtration) [Nakakuki 1980]; 107000-110000 Da (stripped form, sucrose density gradient centrifugation, gel filtration, disc gel electrophoresis) [Ohashi 1979]; mitochondrial enzyme has a minimum MW of 70000 (SDS-PAGE) and is apparently synthesized as a larger precursor of minimum MW 76000 [Srivastava 1982]; 76000 Da (precursor form, gel filtration) [Srivastava 1982]; 77000 Da (mitochondria, gel filtration) [Whiting 1972]; 178000 Da (cytosol, gel filtration) [Whiting 1972]; amino acid sequence determination of the purified protein [Munakata 1993]; 49000 Da (x * 49000, erythroid-specific isoform, SDS-PAGE) [Munakata 1993]; 64840 Da (erythroid-specific isoform precursor, DNA-sequence determination) [Munakata 1993]; amino acid sequence alignment [Ferreira 1995b]
pH optimum in Rattus norvegicus: 7.4-7.6 [Scholnick 1972a]; 7.5 [Scholnick 1972a, Paterniti 1979]; pI: 7.5 [Simpson 1980]; 7.6 [Nakakuki 1980]; 7.6 (erythroid-specific isoform) [Munakata 1993]
Temperature optimum in Rattus norvegicus: 37 °C (assay at) [Borthwick 1986]; 30 °C (assay at) [Nakakuki 1980, Munakata 1993]
pH stability in Rattus norvegicus: 6.8-8 (unstable below pH 6.8 and above pH 8.0, irreversible loss of activity) [Scholnick 1972a]
Stability in Rattus norvegicus: partially purified enzyme requires high cation concentration, equivalent to 0.3 M NaCl for maximum stabilization [Scholnick 1972a]; enzyme is susceptible to proteolytic degradation during isolation, tendency to form aggregates [Ferreira 1995b]; short half-life [Dailey 1997]
Storage in Rattus norvegicus: -195°C, following an initial loss of 20% of activity due to freeze-thawing the enzyme loses no further activity for at least 6 months [Borthwick 1986]; 4°C, 50 mM Tris-HCl, 100 mM glycine, 0.1 mM pyridoxal 5'-phosphate, 1 mM dithioerythritol, pH 7.6, 5 mM 5'-AMP, stable for at least 4 months [Borthwick 1986]; -20°C, 20% loss of activity after 1 month [Paterniti 1979]; -15°C, loss of 25% activity within 10 days [Whiting 1972]; 4°C, loss of 40% activity within 10 days [Whiting 1972]
Cloning in Rattus norvegicus: erythroid-specific isoform ALAS-E, DNA-sequencing and sequence analysis, amino acid sequence determination of precursor protein [Munakata 1993]; liver enzyme [Ferreira 1995b]
Purification in Rattus norvegicus: difficulties due to the tendency of the enzyme to form large MW aggregates and to its susceptibility to proteolytic degradation [Borthwick 1986]; 2 forms: a complex form and a stripped form that represents a catalytically active protein component of the complex form [Ohashi 1979]; partial, fetal enzyme [Murthy 1974]; partial [Whiting 1972]; erythroid-specific isoform from reticulocytes, papain digestion method [Munakata 1993]
Names used in Rattus norvegicus: delta-ALAS [Kaliman 1999]; ALA synthase [Tahara 2007]; ALAS [Tahara 2007]; delta-aminolevulinate synthase [Tahara 2007]; ALA-S [Martini 2007]; 5-ALA synthase [Badawy 2019]; 5-ALAS [Badawy 2019]

References:
[Warnick 1971] Warnick, G.R.; Burnham, B.F. Regulation of prophyrin biosynthesis. Purification and characterization of delta-aminolevulinic acid synthase (1971), J. Biol. Chem., 246, 6880-6885.
[Scholnick 1972a] Scholnick, P.L.; Hammaker, L.E.; Marver, H.S. Souble delta-aminolevulinic acid synthetase of rat liver. I. Some properties of the partially purified enzyme (1972), J. Biol. Chem., 247, 4126-4131.
[Scholnick 1972b] Scholnick, P.L.; Hammaker, L.E.; Marver, H.S. Soluble delta-aminolevulinic acid synthetase of rat liver. II. Studies related to the mechanism of enzyme action and hemin inhibition (1972), J. Biol. Chem., 247, 4132-4137.
[Borthwick 1986] Borthwick, I.A.; Srivastava, G.; Pirola, B.A.; May, B.K.; Elliott, W.H. Purification of hepatic mitochondrial 5-aminolevulinate synthase (1986), Methods Enzymol., 123, 395-401.
[Jordan 1986] Jordan, P.M.; Laghai-Newton, A. Purification of 5-aminolevulinate synthase (1986), Methods Enzymol., 123, 435-443.
[Jordan 1972] Jordan, P.M.; Shemin, D. delta-Aminolevulinic acid synthetase (1972), The Enzymes, 3rd Ed. (Boyer, P. D. , ed. ), 7, 339-356.
[Simpson 1980] Simpson, D.M.; Beattie, D.S. Purification of a specific activator of solubilized delta-aminolevulinic acid synthetase from rat liver mitochondria (1980), J. Biol. Chem., 255, 1630-1634.
[Scotto 1983] Scotto, A.W.; Chang, L.F.L.; Beattie, D.S. The characterization and submitochondrial localization of delta-aminolevulinic acid synthase and an associated amidase in rat liver mitochondria using an improved assay for both enzymes (1983), J. Biol. Chem., 258, 81-90.
[Davies 1979a] Davies, R.C.; Neuberger, A. Control of 5-aminolaevulinate synthetase activity in Rhodopseudomonas spheroides. Purification and properties of the high-activity form of the enzyme (1979), Biochem. J., 177, 649-659.
[Tuboi 1971] Tuboi, S.; Hayasaka, S. Control of delta-aminolevulinate synthetase activity in Rhodopseudomonas spheroides. I. Partial purification of the inactive form of fraction I (1971), Arch. Biochem. Biophys., 146, 282-290.
[Hayasaka 1974] Hayasaka, S.; Tuboi, S. Control of delta-aminolevulinate synthetase activity in Rhodopseudomonas spheroides. III. Partial purification of the fraction I activating enzyme and the occurrence of two forms of fraction II (1974), J. Biochem., 76, 157-168.
[Clement-Metral 1975] Clement-Metral, J.D.; Fanica-Gaignier, M. 5-Aminolevulinic-acid synthetases from Rhodopseudomonas spheroides Y. Comparison of the purification and properties of enzymes extracted from bacteria grown in different iron concentrations (1975), Eur. J. Biochem., 59, 73-77.
[Paterniti 1979] Paterniti, J.R.; Beattie, D.S. delta-Aminolevulinic acid synthetase from rat liver mitochondria. Purification and properties (1979), J. Biol. Chem., 254, 6112-6118.
[Nakakuki 1980] Nakakuki, M.; Yamauchi, K.; Hayashi, N.; Kikuchi, G. Purification and some properties of delta-aminolevulinate synthase from the rat liver cytosol fraction and immunochemical identity of the cytosolic enzyme and the mitochondrial enzyme (1980), J. Biol. Chem., 255, 1738-1745.
[Ohashi 1979] Ohashi, A.; Kikuchi, G. Purification and some properties of two forms of delta-aminolevulinate synthase from rat liver cytosol (1979), J. Biochem., 85, 239-247.
[Srivastava 1982] Srivastava, G.; Borthwick, I.A.; Brooker, J.D.; May, B.K.; Elliott, W.H. Purification of rat liver mitochondrial delta-aminolaevulinate synthase (1982), Biochem. Biophys. Res. Commun., 109, 305-312.
[Sato 1985a] Sato, K.; Ishida, K.; Mutsushika, O.; Shimizu, S. Purification and some properties of delta-aminolevulinate acid synthases from Protaminobacter ruber and Rhodopseudomonas speroides (1985), Agric. Biol. Chem., 49, 3415-3421.
[Murthy 1974] Murthy, V.V.; Woods, J.S. Solubilization and partial purification of mitochondrial delta-aminolevulinate synthase from fetal rat liver (1974), Biochim. Biophys. Acta, 350, 240-246.
[Yubisui 1972] Yubisui, T.; Yoneyama, Y. delta-Aminolevulinic acid synthetase of Rhodopseudomonas spheroides: purification and properties of the enzyme (1972), Arch. Biochem. Biophys., 150, 77-85.
[Whiting 1972] Whiting, M.J.; Elliott, W.H. Purification and properties of solubilized mitochondrial delta-aminolevulinic acid synthetase and comparison with the cytosol enzyme (1972), J. Biol. Chem., 247, 6818-6826.
[Fanica-Gaignier 1973a] Fanica-Gaignier, M.; Clement-Metral, J. 5-Aminolevulinic-acid synthetase of Rhodopseudomonas spheroides Y. Purification and some properties (1973), Eur. J. Biochem., 40, 13-18.
[Munakata 1993] Munakata, H.; Yamagami, T.; Nagai, T.; Yamamoto, M.; Hayashi, N. Purification and structure of rat erythroid-specific delta-aminolevulinate synthase (1993), J. Biochem., 114, 103-111.
[Ferreira 1995b] Ferreira, G.C.; Gong, J. 5-Aminolevulinate synthase and the first step of heme biosynthesis (1995), J. Bioenerg. Biomembr., 27, 151-159.
[Gong 1996] Gong, J.; Kay, C.J.; Barber, M.J.; Ferreira, G.C. Mutations at a glycine loop in aminolevulinate synthase affect pyridoxal phosphate cofactor binding and catalysis (1996), Biochemistry, 35, 14109-14117.
[Dailey 1997] Dailey, H.A.; Dailey, T.A. Expression and purification of mammalian 5-aminolevulinate synthase (1997), Methods Enzymol., 281, 336-340.
[Kaliman 1999] Kaliman, P.A.; Barannik, T.V. Regulation of delta-aminolevulinate synthase activity during the development of oxidative stress (1999), Biochemistry, 64, 699-704.
[Xie 2003] Xie, L.; Hall, D.; Eiteman, M.A.; Altman, E. Optimization of recombinant aminolevulinate synthase production in Escherichia coli using factorial design (2003), Appl. Microbiol. Biotechnol., 63, 267-273.
[Shoolingin-Jordan 2003] Shoolingin-Jordan, P.M.; Al-Daihan, S.; Alexeev, D.; Baxter, R.L.; Bottomley, S.S.; Kahari, I.D.; Roy, I.; Sarwar, M.; Sawyer, L.; Wang, S.F. 5-Aminolevulinic acid synthase: mechanism, mutations and medicine (2003), Biochim. Biophys. Acta, 1647, 361-366.
[Tahara 2007] Tahara, T.; Tanaka, M.; Nozaki, S.; Jin, G.; Onoe, H.; Watanabe, Y. Decrease of hepatic delta-aminolevulinate dehydratase activity in an animal model of fatigue (2007), Biochem. Biophys. Res. Commun., 353, 1068-1073.
[Martini 2007] Martini, C.N.; Romero, D.G.; Yanes, L.L.; Vila, M.d.e.l..C. Induction of 5-aminolevulinate synthase by activators of steroid biosynthesis (2007), Life Sci., 81, 19-25.
[Badawy 2019] Badawy, A.A. Hypothesis Metabolic targeting of 5-aminolevulinate synthase by tryptophan and inhibitors of heme utilisation by tryptophan 2,3-dioxygenase as potential therapies of acute hepatic porphyrias (2019), Med. Hypotheses, 131, 109314 .
[Stoian 2018] Stoian, N.; Kaganjo, J.; Zeilstra-Ryalls, J. Resolving the roles of the Rhodobacter sphaeroides HemA and HemT 5-aminolevulinic acid synthases (2018), Mol. Microbiol., 110, 1011-1029 .
[Liu 2018] Liu, J.; Kaganjo, J.; Zhang, W.; Zeilstra-Ryalls, J. Investigating the bifunctionality of cyclizing and classical 5-aminolevulinate synthases (2018), Protein Sci., 27, 402-410 .